An enzyme class
Reactions measured:
- D-Glyceraldehyde 3-phosphate + Phosphate + NAD+ <-> Glycerate 1,3-bisphosphate + NADH + H+
- D-Glyceraldehyde 3-phosphate + H2O + NADP+ <-> Glycerate 3-phosphate + H+ + NADPH
- D-Glyceraldehyde 3-phosphate + Phosphate + NADP+ <-> Glycerate 1,3-bisphosphate + H+ + NADPH
- D-Glyceraldehyde 3-phosphate + NAD+ + Arsenate <-> NADH + H+ + 3-Phospho-D-glyceroyl arsenate
- D-Glyceraldehyde 3-phosphate + H2O + NADP+ <-> H+ + NADPH + 3-Phospho-D-glycerate
- D-Glyceraldehyde 3-phosphate + NADP+ + Arsenate <-> H+ + NADPH + 3-Phospho-D-glyceroyl arsenate
- H2O + NADP+ + Glyceraldehyde 3-phosphate <-> Glycerate 3-phosphate + H+ + NADPH
- H2O + NADP+ + L-Glyceraldehyde 3-phosphate <-> H+ + NADPH + 3-Phospho-L-glycerate
- NAD+ + H2O + Glyceraldehyde 3-phosphate <-> Glycerate 3-phosphate + NADH + H+
- D-Glyceraldehyde 3-phosphate + NADP+ + Hydroxylamine <-> H+ + NADPH + 3-Phosphoglycerohydroxamic acid
- D-Glyceraldehyde 3-phosphate + NADP+ + Hydrazine <-> H+ + NADPH + 3-Phosphoglycerohydrazide
- D-Glyceraldehyde 3-phosphate + NAD+ + H2O <-> Glycerate 3-phosphate + NADH + H+
- D-Glyceraldehyde 3-phosphate + H2O + NHDP+ <-> Glycerate 3-phosphate + H+ + NHDPH
- D-Glyceraldehyde 3-phosphate + H2O + 3-APADP+ <-> Glycerate 3-phosphate + H+ + APADPH
- D-Glyceraldehyde 3-phosphate + H2O + Nicotinamide 1,N6-ethenoadenine dinucleotide phosphate <-> Glycerate 3-phosphate + H+ + Reduced nicotinamide 1,N6-ethenoadenine dinucleotide phosphate
- D-Glyceraldehyde 3-phosphate + H2O + beta-Nicotinamide adenine dinucleotide-2', 3'-cyclic monophosphate <-> Glycerate 3-phosphate + H+ + Reduced beta-nicotinamide adenine dinucleotide-2', 3'-cyclic monophosphate

EC 1.2.1.9, glyceraldehyde-3-phosphate dehydrogenase (NADP+) (SABIO-RK enzyme)
Other names: D-glyceraldehyde-3-phosphate:NADP+ oxidoreductase; triosephosphate dehydrogenase; dehydrogenase, glyceraldehyde phosphate (nicotinamide adenine dinucleotide phosphate); glyceraldehyde phosphate dehydrogenase (NADP+); glyceraldehyde 3-phosphate dehydrogenase (NADP+); NADP+-glyceraldehyde phosphate dehydrogenase; NADP+-glyceraldehyde-3-phosphate dehydrogenase; glyceraldehyde-3-phosphate:NADP+ reductase; nonphosphorylating glyceraldehyde-3-phosphate dehydrogenase; glyceraldehyde-3-phosphate dehydrogenase (NADP+)
Class: Oxidoreductases > Acting on the aldehyde or oxo group of donors > With NAD(+) or NADP(+) as acceptor